Pathway figure: Role of glutathionylation in the Fas/FasL pathway
Paper: Protein-Thiol Oxidation and Cell Death: Regulatory Role of Glutaredoxins. Erin M.G. Allen, et al. Antioxid Redox Signal. 2012 Dec 15;17(12):1748-1763. PMC3474186, F5

Caption: Role of glutathionylation in the Fas/FasL pathway. In C10 epithelial cells, pro-caspase-8 is activated when c-FLIP dissociates from Fas, resulting in the formation of DISC and the activation of pro-caspase-3 (pro-casp-3). Caspase-3 (Casp-3) is capable of degrading Grx, which can increase the number of glutathionylated Fas proteins. Fas-SSG is more readily recruited into lipid rafts, facilitating and propagating this apoptotic signal leading to enhanced Grx degradation and apoptosis, as described in (). It is important to note that an alternative role of Grx in promoting apoptosis was reported (); namely, in response to TNFα stimulation of endothelial cells, Grx is activated and catalyzes deglutathionylation of pro-caspase-3, thereby enabling proteolytic cleavage and release of the active caspase 3. Pro-caspase-3-SSG, which may be formed from pro-caspase-3-SNO, is unable to be cleaved, preventing Grx degradation and Fas deglutathionylation, thereby preventing apoptosis.
